Pathway figure: Pathways of and genes related to phenylpropane biosynthesis
Paper: Bulked Segregant RNA-Seq Reveals Different Gene Expression Patterns and Mutant Genes Associated with the Zigzag Pattern of Tea Plants (Camellia sinensis). Yuan-Yuan Ye, et al. Int J Mol Sci. 2024 Apr;25(8). PMC11049935, F4
Possible Homo sapiens genes, matched automatically to the figure's text: PAM, LRIT1, SHCBP1, CAD, DFFB, ACOD1, COMT

Caption: Pathways of and genes related to phenylpropane biosynthesis. The heatmap shows the log2FC of the differentially expressed genes (DEGs) between the zigzag and upright bulked groups. ADT1, arogenate dehydratase; AroE, shikimate dehydrogenase AroE; PAL, phenylalanine ammonia-lyase; C4H, cinnamic acid 4hydroxylase; F5H, ferulate 5−hydroxylase; CCR, Cinnamoyl CoA reductase; CAD, cinnamyl alcohol dehydrogenase; POD, peroxidase
